GYPGKF-NH(2)
Mus musculus, Comparative Toxicogenomics Database, MeSH C482002

Interactions in context:
- [GYPGKF-NH(2) binds to and results in increased activity of F2RL3 protein] inhibits the reaction [Colforsin results in increased chemical synthesis of Cyclic AMP] (PMID 22207716)
- [GYPGKF-NH(2) binds to and results in increased activity of F2RL3 protein] which results in decreased chemical synthesis of Cyclic AMP (PMID 22207716)
